ammonia assimilation cycle I

Organism: Arabidopsis thaliana
Source: AraCyc 15.0

Reaction steps:
1. ammonium + L-glutamate + ATP => H+ + L-glutamine + ADP + phosphate (EC 6.3.1.2; GLUTAMINESYN-RXN)
   enzyme: glutamine synthetase, encoded by GLN1;1 (AT5G37600.1); Km ATP 300 µM, L-glutamate 11000 µM, ammonia 10 µM; located in cytosol; evidence: experimental, PMID 14757761
   enzyme: glutamine synthetase, encoded by GLN2 (AT5G35630.1); located in chloroplast, mitochondrion; evidence: experimental, PMID 15273293
   enzyme: glutamine synthetase, encoded by GLN1;2 (AT1G66200.3); Km ATP 1100 µM, L-glutamate 3800 µM, ammonia 2450 µM; located in cytosol; evidence: experimental, PMID 14757761
   enzyme: glutamate-ammonia ligase, encoded by GLN1;5 (AT1G48470.1); located in cytosol; evidence: author statement, computational, PMID 14757761
   enzyme: glutamine synthetase, encoded by GLN1;3 (AT3G17820.1); Km ATP 850 µM, L-glutamate 3900 µM, ammonia 1210 µM; located in cytosol; evidence: experimental, PMID 14757761
   enzyme: glutamine synthetase, encoded by GLN1;4 (AT5G16570.1); Km ATP 400 µM, L-glutamate 600 µM, ammonia 48 µM; located in cytosol; evidence: experimental, PMID 14757761
   enzyme: glutamate-ammonia ligase, encoded by AT3G53180.1; evidence: computational
2. H+ + NADH + 2-oxoglutarate + L-glutamine => NAD+ + 2 L-glutamate (EC 1.4.1.14; GLUTAMATE-SYNTHASE-NADH-RXN)
   enzyme: glutamate synthase (NADH), encoded by AT5G53460.1; evidence: author statement, PMID 7640525

Genes (8): GSR 1, GS2, GSR2, GLN1;5, GLN1.3, GLN1;4, NodGS, GLT1

Identifier: PWY-6963
Synonyms: GS/GOGAT pathway
Pathway class: Ammonia Assimilation
Evidence: experimental
References: PMID 11912240

Summary:
The primary nitrogen assimilation routes in photosynthetic eukaryotes and prokaryotes are nitrogen fixation, nitrate assimilation, and ammonia assimilation. Ammonia is liberated by photorespiration, protein and amino acid metabolism, and the breakdown of nitrogen transport compounds. The rate of ammonia generation during photorespiration is about 10 times the rate of nitrate assimilation.

The ammonia released from photorespiration is immediately re-assimilated via the ammonia assimilation cycle. The net result of this cycle is the conversion of one molecule of ammonia to one molecule of glutamate at the expense of one ATP molecule.

The pathway includes two steps catalyzed by glutamine synthetase (GS) and glutamate synthase (also known as glutamine oxoglutarate aminotansferase or GOGAT), and thus is often referred to as the GS/GOGAT pathway. Two types of GOGAT are known in photosynthetic organisms - NADH-dependent, and ferredoxin-dependent. NADH-GOGAT is found in the nucleus of vascular plants, fungi, and diatoms. The ferredoxin-dependent enzyme is only found in Cyanobacteria and photosynthetic eukaryotes (see ammonia assimilation cycle II). 

An NADPH-dependent version of GOGAT is found in non-photosynthetic bacteria and archaea (see ammonia assimilation cycle III).
